Pathway: pentose phosphate pathway
Organism: Acidobacterium capsulatum (strain ATCC 51196 / DSM 11244 / BCRC 80197 / JCM 7670 / NBRC 15755 / NCIMB 13165 / 161)

Class: Carbohydrate degradation

Sub-pathway: D-glyceraldehyde 3-phosphate and beta-D-fructose 6-phosphate from D-ribose 5-phosphate and D-xylulose 5-phosphate (non-oxidative stage)
Step 2 of 3: Transaldolase, gene tal (ACP_2636), UniProt C1F2H6, EC 2.2.1.2
  D-sedoheptulose 7-phosphate + D-glyceraldehyde 3-phosphate = D-erythrose 4-phosphate + beta-D-fructose 6-phosphate [RHEA:17053]
  Location: Cytoplasm
  Function: Transaldolase involved in the non-oxidative phase in the pentose phosphate pathway. Catalyzes the reversible conversion of sedoheptulose-7-phosphate and D-glyceraldehyde 3-phosphate into erythrose-4-phosphate and beta-D-fructose 6-phosphate. Transaldolase is important for the balance of metabolites in the pentose-phosphate pathway.
  Evidence for the pathway: by sequence model
